MNXR163244: Transport of ValHisAsn, Extracellular

Reaction: PMF (MNXM01) [side 1] + Valyl-Histidyl-Asparagine (MNXM744974) [side 1] = PMF (MNXM01) [side 2] + Valyl-Histidyl-Asparagine (MNXM744974) [side 2]
Mass and charge balanced. Transport between compartments.

The same reaction in each source database:
- BiGG VALHISASNt (Transport of ValHisAsn, Extracellular): H+ [cytosol] + Valyl-Histidyl-Asparagine [cytosol] = H+ [extracellular] + Valyl-Histidyl-Asparagine [extracellular]
- VMH VALHISASNt: h [extracellular] + Valyl-Histidyl-Asparagine [extracellular] => h [cytosol] + Valyl-Histidyl-Asparagine [cytosol]
